AT1G47830
Organism: Arabidopsis thaliana

Ligands in cell-cell communication lists:
BG5 (Probable glucan endo-1,3-beta-glucosidase BG5): listed by PlantPhoneDB; from interactome2.0
EXPA6 (Expansin-A6): listed by PlantPhoneDB; from plant.MAP